MNXR185500: acylcarnitine hydrolase

Reaction: (R)-carnitine (MNXM1105737) + a medium-chain fatty acid (MNXM61283) = an O-medium-chain-acyl-L-carnitine (MNXM743965) + H2O (WATER)
Not balanced or not checked.
Compounds:
- (R)-carnitine (MNXM1105737; chebi:16347), C7H15NO3, charge 0, SMILES C[N+](C)(C)C[C@H](O)CC(=O)[O-]
- a medium-chain fatty acid (MNXM61283; chebi:59558), CO2*, charge -1, SMILES [*]C(=O)[O-]
- an O-medium-chain-acyl-L-carnitine (MNXM743965; metacycM:O-Medium-Chain-Acyl-L-Carnitines), C13H24NO4*, charge 0, SMILES [*]CCCCCC(=O)O[C@H](CC(=O)[O-])C[N+](C)(C)C
- H2O (WATER; mnx:WATER), H2O, charge 0, SMILES [H]O[H]
EC numbers: 3.1.1.28 (acylcarnitine hydrolase)

The same reaction in each source database:
- MetaCyc RXN-18548: an O-medium-chain-acyl-L-carnitine + H2O => L-carnitine + a medium chain fatty acid + H+
- ModelSEED rxn44040: H2O + O-Medium-Chain-Acyl-L-Carnitines = H+ + Carnitine + Medium-chain-fatty-acids
